# Deltoside
KEGG compound C08895

Properties
- Formula: C51H84O23
- Exact mass: 1064.5403
- Mol weight: 1065.20

Classification
- Phytochemical compounds > Terpenoids > Steroids > Furostan
- Glycosides > O-glycosides > Saponins > Steroid

Cross-references
- CAS: 62751-68-2
- PubChem: 11088
- KNApSAcK: C00003572
- NIKKAJI: J1.161.278D
